Reaction: 3-hydroxybutanoyl-CoA (MNXM1364141) = CoA (MNXM727276)
Not balanced or not checked.
Compounds:
- 3-hydroxybutanoyl-CoA (MNXM1364141; chebi:78611), C25H38N7O18P3S, charge -4, SMILES CC(O)CC(=O)SCCNC(=O)CCNC(=O)[C@H](O)C(C)(C)COP(=O)([O-])OP(=O)([O-])OC[C@H]1O[C@@H](N2C=NC3=C2N=CN=C3N)[C@H](O)[C@@H]1OP(=O)([O-])[O-]
- CoA (MNXM727276; chebi:57287), C21H32N7O16P3S, charge -4, SMILES CC(C)(COP(=O)([O-])OP(=O)([O-])OC[C@H]1O[C@@H](N2C=NC3=C2N=CN=C3N)[C@H](O)[C@@H]1OP(=O)([O-])[O-])[C@@H](O)C(=O)NCCC(=O)NCCS

The same reaction in each source database:
- ModelSEED: 3-Hydroxybutanoyl-CoA = CoA

Names: RXN1-42.c
EC numbers: 2.3.1.-
Source identifiers: ModelSEED rxn26488
MetaNetX MNXR177772
